An enzyme

Reaction:
  acetyl-CoA + salutaridinol = CoA + 7-O-acetylsalutaridinol

Reactions in KEGG:
  Acetyl-CoA + Salutaridinol <=> CoA + 7-O-Acetylsalutaridinol (R04723)

Substrates:
  acetyl-CoA; salutaridinol

Products:
  CoA; 7-O-acetylsalutaridinol

Pathways:
  Isoquinoline alkaloid biosynthesis (map00950)
  Metabolic pathways (map01100)
  Biosynthesis of secondary metabolites (map01110)

Name of this enzyme: salutaridinol 7-O-acetyltransferase
EC 2.3.1.150
Class: Transferases > Acyltransferases > Transferring groups other than aminoacyl groups
Systematic name: acetyl-CoA:salutaridinol 7-O-acetyltransferase

Comment:
  The enzyme is present in the poppy, Papaver somniferum. At pH 8-9 the product, 7-O-acetylsalutaridinol, spontaneously closes the 4->5 oxide bridge by allylic elimination to form the morphine precursor thebaine

Orthologs:
  salutaridinol 7-O-acetyltransferase (SALAT, K13393)

History:
  EC 2.3.1.150 created 1999

References:
  Lenz R and Zenk MH. Closure of the oxide bridge in morphine biosynthesis. Tetrahedron Lett 35:3897-3900 (1994)
  Lenz R and Zenk MH. Acetyl coenzyme A:salutaridinol-7-O-acetyltransferase from papaver somniferum plant cell cultures. The enzyme catalyzing the formation of thebaine in morphine biosynthesis. J Biol Chem 270:31091-6 (1995) PMID:8537369
